Organism: Schizosaccharomyces pombe (strain 972 / ATCC 24843) (Fission yeast)

Sub-pathway: geranylgeranyl diphosphate from farnesyl diphosphate and isopentenyl diphosphate
Step 1 of 1: Geranylgeranyl pyrophosphate synthase, gene spo9, UniProt O59703, EC 2.5.1.-, 2.5.1.1, 2.5.1.29, 2.5.1.10
  isopentenyl diphosphate + dimethylallyl diphosphate = (2E)-geranyl diphosphate + diphosphate [RHEA:22408]
  isopentenyl diphosphate + (2E)-geranyl diphosphate = (2E,6E)-farnesyl diphosphate + diphosphate [RHEA:19361]
  isopentenyl diphosphate + (2E,6E)-farnesyl diphosphate = (2E,6E,10E)-geranylgeranyl diphosphate + diphosphate [RHEA:17653]
  Cofactors: Mg(2+)
  Location: Cytoplasm. Nucleus
  Function: Catalyzes the trans-addition of the 3 molecules of IPP onto DMAPP to form geranylgeranyl pyrophosphate. Required for the membrane attachment of ypt7 and rhb1. May be involved in vesicle trafficking and protein sorting. Required for forespore membrane formation.

Pathway: geranylgeranyl diphosphate biosynthesis (isoprenoid biosynthesis) in Schizosaccharomyces pombe (strain 972 / ATCC 24843) (Fission yeast).
